A lipid-related gene of Arabidopsis thaliana (LIPID MAPS Proteome Database).

Summary: Encodes a protein with pyridoxal phosphate synthase activity whose transcripts were detected mostly in roots and accumulate during senescence. The protein was found in very low abundance, which prevented a specific localisation.

This is PDX1.2, putative pyridoxal biosynthesis protein PDX1.2 (Arabidopsis thaliana).